Ortholog: exodeoxyribonuclease X
KEGG ortholog K10857
Symbol: exoX
EC: 3.1.11.-

## Pathways
- Mismatch repair (map03430)

## Functional classification
- KEGG Orthology (KO) > Brite Hierarchies > Protein families: genetic information processing > DNA repair and recombination proteins
- DNA repair and recombination proteins > Prokaryotic type > SSBR (single strand breaks repair) > MMR (mismatch excision repair) > DNA exonucleases

## Genes in model organisms
- Escherichia coli K-12 MG1655: exoX

## Cross-references
- COG: COG0847

## References
- Burdett V et al. In vivo requirement for RecJ, ExoVII, ExoI, and ExoX in methyl-directed mismatch repair. Proc Natl Acad Sci U S A 98:6765-70 (2001) doi:10.1073/pnas.121183298
- Wang T et al. Recognition and processing of double-stranded DNA by ExoX, a distributive 3'-5' exonuclease. Nucleic Acids Res 41:7556-65 (2013) doi:10.1093/nar/gkt495
